transport protein HasD (hasD, PA3406)

Organism: Pseudomonas aeruginosa PAO1
Location: Cytoplasmic Membrane
General function: secretion, protein secretion by the type I secretion system, transport
Specific function: ATPase activity, protein transporter activity, heme-transporting ATPase activity, ATP binding

Gene Ontology:
Component: integral component of membrane; type I protein secretion system complex
Function: ATPase activity; protein transporter activity; heme-transporting ATPase activity; ATP binding
Process: secretion; protein secretion by the type I secretion system; transport